MNXR96028: R group artificial flux

Reaction: 2 (9Z,12Z,15Z,18Z,21Z)-tetracosapentaenoyl-CoA [side 1] + 6 FADH2 [side 2] + CoA [side 2] + 4 NADPH [side 2] = 6 FAD [side 2] + 3 R group 5 Coenzyme A [side 1] + 4 NADP(+) [side 2]
Not balanced or not checked. Transport between compartments.
Compounds:
- (9Z,12Z,15Z,18Z,21Z)-tetracosapentaenoyl-CoA (MNXM1104016; chebi:74083), C45H68N7O17P3S, charge -4, SMILES CC/C=C\C/C=C\C/C=C\C/C=C\C/C=C\CCCCCCCC(=O)SCCNC(=O)CCNC(=O)[C@H](O)C(C)(C)COP(=O)([O-])OP(=O)([O-])OC[C@H]1O[C@@H](N2C=NC3=C2N=CN=C3N)[C@H](O)[C@@H]1OP(=O)([O-])[O-]
- FADH2 (MNXM1105762; chebi:58307), C27H33N9O15P2, charge -2, SMILES CC1=CC2=C(C=C1C)N(C[C@H](O)[C@H](O)[C@H](O)COP(=O)([O-])OP(=O)([O-])OC[C@H]1O[C@@H](N3C=NC4=C3N=CN=C4N)[C@H](O)[C@@H]1O)C1=C(N2)C(=O)NC(=O)N1
- CoA (MNXM727276; chebi:57287), C21H32N7O16P3S, charge -4, SMILES CC(C)(COP(=O)([O-])OP(=O)([O-])OC[C@H]1O[C@@H](N2C=NC3=C2N=CN=C3N)[C@H](O)[C@@H]1OP(=O)([O-])[O-])[C@@H](O)C(=O)NCCC(=O)NCCS
- NADPH (MNXM738702; chebi:57783), C21H26N7O17P3, charge -4, SMILES NC(=O)C1=CN([C@@H]2O[C@H](COP(=O)([O-])OP(=O)([O-])OC[C@H]3O[C@@H](N4C=NC5=C4N=CN=C5N)[C@H](OP(=O)([O-])[O-])[C@@H]3O)[C@@H](O)[C@H]2O)C=CC1
- FAD (MNXM1364149; chebi:57692), C27H33N9O15P2, charge 0, SMILES CC1=CC2=C(C=C1C)N(C[C@H](O)[C@H](O)[C@H](O)COP(=O)(O)OP(=O)(O)OC[C@H]1O[C@@H](N3C=NC4=C3N=CN=C4N)[C@H](O)[C@@H]1O)C1=NC(=O)NC(=O)C1=N2
- R group 5 Coenzyme A (MNXM162709; biggM:R5coa_cho)
- NADP(+) (MNXM5; chebi:58349), C21H25N7O17P3, charge -3, SMILES NC(=O)C1=CC=C[N+]([C@@H]2O[C@H](COP(=O)([O-])OP(=O)([O-])OC[C@H]3O[C@@H](N4C=NC5=C4N=CN=C5N)[C@H](OP(=O)([O-])[O-])[C@@H]3O)[C@@H](O)[C@H]2O)=C1

The same reaction in each source database:
- BiGG ARTFR55_cho (R group artificial flux): 3 Flavin adenine dinucleotide oxidized [mitochondrion] + 2 Nicotinamide adenine dinucleotide phosphate [mitochondrion] + 1.5 R group 5 Coenzyme A [cytosol] = 0.5 Coenzyme A [mitochondrion] + 3 Flavin adenine dinucleotide reduced [mitochondrion] + 2 H+ [mitochondrion] + 2 Nicotinamide adenine dinucleotide phosphate - reduced [mitochondrion] + Tetracosapentaenoyl coenzyme A, n-3 [cytosol]
